# DDX41
Type: protein
Organism: Homo sapiens
Identifier: Q9UJV9
Protein name: Probable ATP-dependent RNA helicase DDX41

Curated causal relations that act on it:
1. BTK (Tyrosine-protein kinase BTK) up-regulates the activity of DDX41 by phosphorylation at Tyr414 (DVIQEVEyVKEEAKM).
  Evidence (PMID 25704810; Mus musculus, MEF cell): The kinase and SH3/SH2 interaction domains of BTK bind, respectively, the DEAD-box domain of DDX41 and transmembrane region of STING. BTK phosphorylates DDX41, and its kinase activities are critical for STING-mediated IFN-β production. We show that Tyr364 and Tyr414 of DDX41 are critical for its recognition of AT-rich DNA and binding to STING, and tandem mass spectrometry identifies Tyr414 as the BTK phosphorylation site.
2. TRIM21 (E3 ubiquitin-protein ligase TRIM21) down-regulates the quantity of DDX41 by ubiquitination.
  Evidence (PMID 23222971; Homo sapiens): Furthermore, overexpression of TRIM21 in mDCs led to lower expression of DDX41 in these mDCs and up to 70% less IFN-beta production by mDCs in response to intracellular DNA (XREF_FIG). Here we report that the E3 ligase TRIM21 negatively regulated the type I interferon response in myeloid dendritic cells (mDCs) and monocytes that had been induced by cytosolic double stranded DNA (dsDNA), mainly by promoting the ubiquitination and degradation of DDX41.